Pathway figure: Schematic presentation of the postsynaptic structure and function on the basis of acetylcholine receptor clustering centered on agrin- and Wnt-signalings, trans-synaptic communication and synaptic stabilization
Paper: Synaptic Homeostasis and Its Immunological Disturbance in Neuromuscular Junction Disorders. Masaharu Takamori. Int J Mol Sci. 2017 Apr;18(4):896. PMC5412475, F1
Candidate Homo sapiens genes, from OCR of the figure and alias matching: CTNNB1, ACHE, MUSK, ERBIN, RAC1, RHO, DOK7, CRKL, CRK, SORBS2, SORBS1, NRG1, LRP4

Caption: Schematic presentation of the postsynaptic structure and function on the basis of acetylcholine receptor clustering centered on agrin- and Wnt-signalings, trans-synaptic communication and synaptic stabilization. In the postsynaptic membrane, nicotinic acetylcholine receptors (nAChRs) are aggregated in the non-innervated stage via Wnts-MuSK cysteine-rich domain (CRD)-dishevelled protein signaling pathway to form nAChR microclusters (AChR prepatterning: located in the central part of the muscle membrane where incoming axons are guided) (orange line with arrow; via activation by Rac1), and in the innervated stage via agrin-MuSK immunoglobulin-like domains 1 and 2 (Ig1/2) signaling pathway to form full-sized nAChR clusters (blue line with arrow; via activation by Rho). The nAChR clusters in non-innervated and innervated stages are anchored by rapsyn (immobilized by heat-shock proteins, HSPs, including tumorous imaginal disc 1 short form, Tid1s, which belongs to HSP40 family) at the postsynaptic membrane. The kinase activity and subsequent downstream signalings by the intracellular tyrosine kinase domain of MuSK, located after the transmembrane segment, are crucial for the formation and maintenance of the neuromuscular junction. The low-density lipoprotein receptor-related protein 4 (Lrp4) plays an essential role in agrin- and Wnts-signaling pathways as the receptor for both signals. In the molecular structure of Lrp4, the first propeller domain interacts with agrin; in the third β-propeller domain, its edge part mediates the MuSK signaling and its central cavity mediates the Wnt signaling. As the trans-synaptic communication, the signaling mediated by Wnts-MuSK CRD contributes to the retrograde signal from muscle to nerve (Wnt canonical pathway via dishevelled protein (Dvl) and β-catenin), leading to presynaptic differentiation to localize active zone proteins for efficient synaptic transmission (left upper part). Others participating in the trans-synaptic communication are reviewed in detail in the text; among them, the retrograde signal of Lrp4 originates from its eight low-density lipoprotein a (LDLa) repeats to induce clustering of synaptic vesicle and active zone proteins [] (left upper part). In addition, as shown in the right part (a part of synaptic stabilization), Laminins conduct the retrograde signal to firm the active zone architecture for sufficient synaptic transmission. Intracellularly, Dok7 (downstream of kinase 7) and neuregulin 1 (NGR1)-ErbB receptor (receptor tyrosine kinase of EGF, epidermal growth factor, receptor family) (mediator: Erbin) interaction activate intracellular MuSK tyrosine kinase domain for nAChR cluster formation (left part); also, they contribute to postsynaptic stability via respective downstream effectors. The mediator for Dok7 signal is Sorbs1/2 (downstream effectors of CT10 regulators of kinase (Crk/Crk-L)); the mediator for NGR1-ErbB receptor interaction is α-dystrobrevin (both are indicated by long black lines from left to right with arrows). As shown in the right part (yellow frames) of the figure, the stability of the neuromuscular junction including AChR clusters, MuSK and acetylcholinesterase (AChE) in the postsynaptic membrane is modulated by the extracellular matrix proteins (collagen Q (Col Q), perlecan, biglycan (glycosaminoglycan-binding form) and dystroglycans (DGs)), which participate in cytoskeletal dynamics. In addition, the postsynaptic structure is stabilized by the laminin-network including laminins, muscle agrin and DGs. The transmembrane dystroglycan (β-type) binds to rapsyn for anchoring AChR clusters at the postsynaptic membrane and also link utrophin to cytoskeleton for synaptic stability. Additionally, Col Q (C-terminus) and biglycan (non-glycanated form) bind both MuSK extracellular domains (Ig1 and CRD), leading to their implication in reinforcing a functional bridge between the agrin-signaling and the Wnt-signaling. Cortactin acts as a tyrosine kinase substrate and also a regulator of actin polymerization via actin-related proteins 2/3 complex (Arp2/3 complex); its tryrosine phosphorylation is enhanced by agrin/MuSK signaling (as indicated by blue line from central to right with arrow). Coronin 6 contributes to firm nAChR clustering via the modulation of actin dynamics.
